Synthetic pathway for the synthesis of ligands HL1 and HL2 and tris complexes Na3[Eu(L1)3] and Na3[Eu(L2)3]
New Coumarin Dipicolinate Europium Complexes with a Rich Chemical Speciation and Tunable Luminescence. Sebastiano Di Pietro, et al. Molecules. 2021 Mar;26(5):1265. PMC7956443, Scheme 1

Synthetic pathway for the synthesis of ligands HL1 and HL2 and tris complexes Na3[Eu(L1)3] and Na3[Eu(L2)3]. (i) SOCl2, DMF(cat) and then MeOH; (ii) diethylmalonate, Cs2CO3 and DMSO, 100 °C; (iii) NaOH/MeOH, HCl then MeOH reflux; (iv) salicylaldehyde or iodo-salicylaldehyde, DMSO, piperidine, 90 °C; (v) MeOH/H2O = 3/1, NaOH then HCl; (vi) H2O, NaOH pH = 7–8, EuCl3 × 6H2O, filtration, volume reduction and centrifugation.

Text mining of the figure suggests these Homo sapiens genes: DNAH5
